Pathway figure: FAF1 action on the innate-immunity signaling pathway
Paper: Fas-Associated Factor 1 Negatively Regulates the Antiviral Immune Response by Inhibiting Translocation of Interferon Regulatory Factor 3 to the Nucleus. Soonhwa Song, et al. Mol Cell Biol. 2016 Apr 1;36(7):1136-1151. PMC4800795, FIG 10
Automatic matches of the figure's words to Homo sapiens gene names (unchecked): MAVS, TBK1, IRF3, FAF1, IPO5, MX1, IFIT1, ISG15

Caption: Schematic diagram of FAF1 action on the innate-immunity signaling pathway. Virus infection recruits the kinases TBK1 and IKKε to adaptor proteins MAVS and TRIF. These kinases phosphorylate (p) IRF3, and phosphorylated IRF3 forms dimers which translocate into the nucleus via interaction with IPO5 to produce IFN-β. However, FAF1 inhibits IFN-β activation and ISG induction by interfering with the IRF3-IPO5 interaction and represses nuclear translocation of IRF3.
